EC 3.2.1.96: mannosyl-glycoprotein endo-beta-N-acetylglucosaminidase

Reaction catalysed:
- an N(4)-(oligosaccharide-(1->3)-[oligosaccharide-(1->6)]-beta-D-Man-(1->4)-beta-D-GlcNAc-(1->4)-alpha-D-GlcNAc)-L-asparaginyl-[protein] + H2O = an oligosaccharide-(1->3)-[oligosaccharide-(1->6)]-beta-D-Man-(1->4)-D-GlcNAc + N(4)-(N-acetyl-beta-D-glucosaminyl)-L-asparaginyl-[protein]
Other names: di-N-acetylchitobiosyl beta-N-acetylglucosaminidase; endo-beta-N-acetylglucosaminidase
Class: Hydrolases (EC 3.-.-.-) > Glycosylases (EC 3.2.-.-) > Glycosidases, i.e. enzymes hydrolyzing O- and S-glycosyl compounds (EC 3.2.1.-)
Rhea reactions: an N(4)-(oligosaccharide-(1->3)-[oligosaccharide-(1->6)]-beta-D-Man-(1->4)-beta-D-GlcNAc-(1->4)-beta-D-GlcNAc)-L-asparaginyl-[protein] + H2O = an oligosaccharide-(1->3)-[oligosaccharide-(1->6)]-beta-D-Man-(1->4)-D-GlcNAc + N(4)-(N-acetyl-beta-D-glucosaminyl)-L-asparaginyl-[protein] (RHEA:73067)

Swiss-Prot proteins (36 in 33 organisms):
- Arabidopsis thaliana (Mouse-ear cress): ENGASE1 (F4JZC2), ENGASE2 (Q9SRL4)
- Bacillus subtilis (strain 168): lytD (P39848)
- Bifidobacterium longum subsp. infantis (strain ATCC 15697 / DSM 20088 / JCM 1222 / NCTC 11817 / S12): Blon_2468 (B7GPC7)
- Corynebacterium mustelae: cm49 (A0A0G3GW68)
- Corynebacterium pseudotuberculosis (strain C231): cp40 (D9QCR3)
- Corynebacterium rouxii: cr39 (A0ABU3PQ43)
- Corynebacterium silvaticum: cs43 (A0ACD4PY63)
- Corynebacterium ulcerans (strain FRC58): cu43 (A0ABM5U395)
- Danio rerio (Zebrafish) (Brachydanio rerio): engase (A1L251)
- Elizabethkingia meningoseptica (Chryseobacterium meningosepticum): endOF1 (P36911), endOF2 (P36912), endOF3 (P36913)
- Flavobacterium sp. (strain SK1022): P80036
- Gallus gallus (Chicken): ENGASE (P0C7A1)
- Homo sapiens (Human): ENGASE (Q8NFI3)
- Mus musculus (Mouse): Engase (Q8BX80)
- Rattus norvegicus (Rat): Engase (D4AE03)
- Staphylococcus aureus: atl (P0C5Z8)
- Staphylococcus aureus (strain COL): atl (Q5HH31)
- Staphylococcus aureus (strain MRSA252): atl (Q6GI31)
- Staphylococcus aureus (strain MSSA476): atl (Q6GAG0)
- Staphylococcus aureus (strain MW2): atl (Q8NX96)
- Staphylococcus aureus (strain Mu3 / ATCC 700698): atl (A7X0T9)
- Staphylococcus aureus (strain Mu50 / ATCC 700699): atl (Q931U5)
- Staphylococcus aureus (strain N315): atl (Q99V41)
- Staphylococcus aureus (strain NCTC 8325 / PS 47): atl (Q2FZK7)
- Staphylococcus epidermidis: atl (O33635)
- Staphylococcus epidermidis (strain ATCC 12228 / FDA PCI 1200): atl (Q8CPQ1)
- Staphylococcus epidermidis (strain ATCC 35984 / DSM 28319 / BCRC 17069 / CCUG 31568 / BM 3577 / RP62A): atl (Q5HQB9)
- Streptococcus dysgalactiae: endoSd (A0A191T6Q6)
- Streptococcus pneumoniae (strain ATCC BAA-255 / R6): lytB (P59206)
- Streptococcus pneumoniae serotype 4 (strain ATCC BAA-334 / TIGR4): lytB (P59205)
- Streptococcus pyogenes serotype M1: endoS (Q99Y92)
- Streptococcus pyogenes serotype M49: endoS2 (T1WGN1)
- Streptomyces plicatus: P04067
